Compound: Protein asparagine
KEGG compound C03021
Also called: Protein L-asparagine

Properties:
  Formula: C5H7N3O3R2

Reactions:
  UDP-N-acetyl-alpha-D-glucosamine + Protein asparagine <=> UDP + 4-N-(N-Acetyl-D-glucosaminyl)-protein (R00417, EC 2.4.1.94)
  Dolichyl diphosphooligosaccharide + Protein asparagine <=> Dolichyl diphosphate + Glycoprotein with the oligosaccharide chain attached by N-glycosyl linkage to protein L-asparagine (R04216, EC 2.4.99.18)
  Protein asparagine + G00008 <=> Dolichyl diphosphate + G00009 (R05976, EC 2.4.99.18)

Pathways:
  N-Glycan biosynthesis (map00510)
  Metabolic pathways (map01100)

Modules:
  N-glycosylation by oligosaccharyltransferase (M00072)

Comment:
  Generic compound in reaction hierarchy

Cross-references:
  PubChem: 5927
